Pathway figure: Different molecular mechanisms that can induce time-delay necessary for the generation of oscillations in transcription factor activity
Paper: Transcription factor oscillations in neural stem cells: Implications for accurate control of gene expression. Pascal Bielefeld, et al. Neurogenesis (Austin). 2017;4(1):e1262934. PMC5345753, F1
Text mining of the figure suggests these Homo sapiens genes: MDM2, AXIN2, CTNNB1, HES1

Caption: Different molecular mechanisms that can induce time-delay necessary for the generation of oscillations in transcription factor activity. A) Inclusion of multiple intermediate steps that take a minimum amount of time, such as transcription, translation, transportation; B) Inclusion of a threshold concentration, in the form of a feedback loop that generates an on/off-like response, necessary for a molecule to become biologically active; C) Inclusion of degradation/sequestration steps that prevent functionality. Examples are: inclusion of a saturated degradation step or inclusion of a complex sequestration step; D) The NFkB pathway is regulated by the sequestration of NFkB by IkB, rendering NFkB inaccessible. Only upon phosphorylation of IkB by IKK, IkB is degraded and NFkB becomes functionally active; E) Oscillatory behavior is generated by the P53-induced transcription of Mdm2, which in turn binds to P53 and results in accelerated degradation of P53; F) Axin2 governs at least a part of the oscillatory behavior of the Wnt pathway. Axin2 transcription is under control of B-catenin, and upon translation Axin2 can either bind B-catenin, inducing degradation, or bind the LRP receptor complex inducing degradation of Axin2 itself; G) A negative feedback loop controls oscillations in the Notch signaling pathway. Upon stimulation of the Notch receptors they are cleaved and their intracellular domain, NICD, is translocated to the nucleus where it promotes the expression of Hes1. Hes1 in its turn inhibits its own promotor, thereby creating a negative feedback loop; H) Glucocorticoid signaling is a prime example of several time-delay steps inducing oscillations. First, glucocorticoids are synthesized de novo upon stimulation by ACTH. Upon release, glucocorticoids bind to and activate the GR, the activated glucocorticoid receptor is translocated to the nucleus where it induces the transcription of several GR-responsive protein coding genes, as well as several microRNAs. Some of these microRNAs form negative feedback loops with the GR, locally inhibiting GR expression. Furthermore, the activated GR is engaged in a classic negative feedback loop to the brain, where it inhibits the production of ACTH and other upstream mediators of the HPA axis.
